# 22alpha-Hydroxy-5alpha-campestan-3-one <=> 3-epi-6-Deoxocathasterone
KEGG reaction R07788

Equation
22alpha-Hydroxy-5alpha-campestan-3-one <=> 3-epi-6-Deoxocathasterone

Compounds
22alpha-Hydroxy-5alpha-campestan-3-one (C15797, C28H48O2)
3-epi-6-Deoxocathasterone (C16251, C28H50O2)

Substrate-product pairs
22alpha-Hydroxy-5alpha-campestan-3-one / 3-epi-6-Deoxocathasterone (RC00144)

Pathways
Brassinosteroid biosynthesis (map00905)

Comment
unclear reaction

References
Ohnishi T et al. C-23 hydroxylation by Arabidopsis CYP90C1 and CYP90D1 reveals a novel shortcut in brassinosteroid biosynthesis. Plant Cell 18:3275-88 (2006) PMID:17138693
